Structure of telomere and sub-telomeric regions

Organism: Plasmodium falciparum 3D7
Source: Malaria Parasite Metabolic Pathways (MPMP)

Category: Genetic Information Processing > Chromosome structure (Mitosis and Chromosome Separation)

Proteins in the map:
- Hp1: PF3D7_1220900 (heterochromatin protein 1)
- MEC domain-containing protein: PF3D7_0114000 (exported protein family 1; MEC domain-containing protein)
- n-gene: PF3D7_0114300 (plasmodium exported protein (hyp5), unknown function, pseudogene)
- n-gene: PF3D7_0114500 (Plasmodium exported protein (hyp10), unknown function)
- o-gene: PF3D7_0114200 (Plasmodium exported protein (hyp4), unknown function exported protein family 3)
- Pfmc-2tm: PF3D7_0101300 (Pfmc-2TM Maurer's cleft two transmembrane protein); PF3D7_0114100 (Pfmc-2TM Maurer's cleft two transmembrane protein); PF3D7_0222100 (Pfmc-2TM Maurer's cleft two transmembrane protein); PF3D7_0324100 (Pfmc-2TM Maurer's cleft two transmembrane protein); PF3D7_0601200 (Pfmc-2TM Maurer's cleft two transmembrane protein); PF3D7_0631400 (Pfmc-2TM Maurer's cleft two transmembrane protein); PF3D7_0700800 (Pfmc-2TM Maurer's cleft two transmembrane protein); PF3D7_0701600 (Pfmc-2TM Maurer's cleft two transmembrane protein); PF3D7_0713100 (Pfmc-2TM Maurer's cleft two transmembrane protein); PF3D7_1039700 (Pfmc-2TM Maurer's cleft two transmembrane protein); PF3D7_1100800 (Pfmc-2TM Maurer's cleft two transmembrane protein); PF3D7_1101700 (Pfmc-2TM Maurer's cleft two transmembrane protein)
- Pfmc-2tm: PF3D7_0221500 (Pfmc-2TM Maurer's cleft two transmembrane protein, pseudogene)
- rifin: PF3D7_0100600 (rifin PIR protein); PF3D7_0100900 (rifin PIR protein); PF3D7_0101000 (rifin PIR protein); PF3D7_0114700 (rifin PIR protein); PF3D7_0115200 (rifin PIR protein); PF3D7_0200500 (rifin PIR protein); PF3D7_0200700 (rifin PIR protein); PF3D7_0201000 (rifin PIR protein); PF3D7_0222500 (rifin PIR protein); PF3D7_0223400 (rifin PIR protein); PF3D7_0300500 (rifin PIR protein); PF3D7_0300800 (rifin PIR protein); PF3D7_0400300 (rifin PIR protein); PF3D7_0400500 (rifin PIR protein); PF3D7_0425700 (rifin PIR protein); PF3D7_0600700 (rifin PIR protein); PF3D7_0617700 (rifin PIR protein); PF3D7_0713000 (rifin PIR protein); PF3D7_0732200 (rifin PIR protein); PF3D7_0732500 (rifin PIR protein); PF3D7_0808900 (rifin PIR protein); PF3D7_0833100 (rifin PIR protein); PF3D7_0833200 (rifin PIR protein); PF3D7_0833400 (rifin PIR protein); PF3D7_0900200 (rifin PIR protein); PF3D7_0900400 (rifin PIR protein); PF3D7_0901300 (rifin PIR protein); PF3D7_0937300 (rifin PIR protein); PF3D7_0937500 (rifin PIR protein); PF3D7_0937700 (rifin PIR protein); PF3D7_1000300 (rifin PIR protein); PF3D7_1000400 (rifin PIR protein); PF3D7_1000500 (rifin PIR protein); PF3D7_1000600 (rifin PIR protein); PF3D7_1041100 (rifin PIR protein); PF3D7_1041200 (rifin PIR protein); PF3D7_1150200 (rifin PIR protein); PF3D7_1255000 (rifin PIR protein); PF3D7_1300200 (rifin PIR protein); PF3D7_1300500 (rifin PIR protein); PF3D7_1300600 (rifin PIR protein); PF3D7_1400500 (rifin PIR protein); PF3D7_1400600 (rifin PIR protein); PF3D7_1400800 (rifin PIR protein); PF3D7_1479400 (rifin PIR protein); PF3D7_1479700 (rifin PIR protein); PF3D7_1480000 (rifin PIR protein)
- rifin: PF3D7_0100800 (PIR protein rifin); PF3D7_0101600 (PIR protein rifin); PF3D7_0101900 (PIR protein rifin); PF3D7_0115600 (PIR protein rifin); PF3D7_0200200 (PIR protein rifin); PF3D7_0200600 (PIR protein rifin); PF3D7_0201200 (PIR protein rifin); PF3D7_0223100 (PIR protein rifin); PF3D7_0400700 (PIR protein rifin); PF3D7_0401600 (PIR protein rifin); PF3D7_0413200 (PIR protein rifin); PF3D7_0425900 (PIR protein rifin); PF3D7_0500500 (PIR protein rifin); PF3D7_0532900 (PIR protein rifin); PF3D7_0600500 (PIR protein rifin); PF3D7_0632300 (PIR protein rifin); PF3D7_0700200 (PIR protein rifin); PF3D7_0701800 (PIR protein rifin); PF3D7_0732300 (PIR protein rifin); PF3D7_0732400 (PIR protein rifin); PF3D7_0732900 (PIR protein rifin); PF3D7_0800500 (PIR protein rifin); PF3D7_0808800 (PIR protein rifin); PF3D7_0832500 (PIR protein rifin); PF3D7_0832800 (PIR protein rifin); PF3D7_0833000 (PIR protein rifin); PF3D7_0900300 (PIR protein rifin); PF3D7_1000200 (PIR protein rifin); PF3D7_1040700 (PIR protein rifin); PF3D7_1040800 (PIR protein rifin); PF3D7_1040900 (PIR protein rifin); PF3D7_1041000 (PIR protein rifin); PF3D7_1101100 (PIR protein rifin); PF3D7_1150000 (PIR protein rifin); PF3D7_1200200 (PIR protein rifin); PF3D7_1200300 (PIR protein rifin); PF3D7_1300400 (PIR protein rifin); PF3D7_1300700 (PIR protein rifin); PF3D7_1372600 (PIR protein rifin); PF3D7_1372700 (PIR protein rifin); PF3D7_1373100 (PIR protein rifin); PF3D7_1373300 (PIR protein rifin); PF3D7_1373400 (PIR protein rifin); PF3D7_1400200 (PIR protein rifin); PF3D7_1400400 (PIR protein rifin); PF3D7_1479600 (PIR protein rifin)
- rifin: PF3D7_0115300; PF3D7_0222600; PF3D7_0222700; PF3D7_0223200; PF3D7_0300200; PF3D7_0300700; PF3D7_0324400; PF3D7_0324500; PF3D7_0324800; PF3D7_0400900; PF3D7_0401000; PF3D7_0401200; PF3D7_0401300; PF3D7_0401400; PF3D7_0413300; PF3D7_0421200; PF3D7_0500400; PF3D7_0600300; PF3D7_0631800; PF3D7_0632000; PF3D7_0632100; PF3D7_0632200; PF3D7_0632400; PF3D7_0632700; PF3D7_0700300; PF3D7_0700500; PF3D7_0732700; PF3D7_0900500; PF3D7_0900600; PF3D7_0900700; PF3D7_0901000; PF3D7_0901100; PF3D7_0901400; PF3D7_0901500; PF3D7_0937400; PF3D7_1040000; PF3D7_1040100; PF3D7_1040300; PF3D7_1040400; PF3D7_1040500; PF3D7_1040600; PF3D7_1100300; PF3D7_1100400; PF3D7_1100500; PF3D7_1101200; PF3D7_1101300; PF3D7_1149800; PF3D7_1150300; PF3D7_1200500; PF3D7_1253700; PF3D7_1254000; PF3D7_1254200; PF3D7_1254400; PF3D7_1254500; PF3D7_1254700; PF3D7_1254800; PF3D7_1255100; PF3D7_1400300; PF3D7_1479800
- rifin: PF3D7_0222400 (rifin, pseudogene); PF3D7_0402500 (rifin, pseudogene); PF3D7_0402700 (rifin, pseudogene); PF3D7_0412600 (rifin, pseudogene); PF3D7_0421500 (rifin, pseudogene); PF3D7_0500300 (rifin, pseudogene); PF3D7_0500700 (rifin, pseudogene); PF3D7_0533000 (rifin, pseudogene); PF3D7_0600800 (rifin, pseudogene); PF3D7_0600900 (rifin, pseudogene); PF3D7_0631700 (rifin, pseudogene); PF3D7_0632600 (rifin, pseudogene); PF3D7_0701300 (rifin, pseudogene); PF3D7_0711900 (rifin, pseudogene); PF3D7_0712200 (rifin, pseudogene); PF3D7_0712500 (rifin, pseudogene); PF3D7_0832100 (rifin, pseudogene); PF3D7_1101400 (rifin, pseudogene); PF3D7_1150100 (rifin, pseudogene); PF3D7_1240700 (rifin, pseudogene); PF3D7_1253600 (rifin, pseudogene); PF3D7_1301000 (rifin, pseudogene)
- rifin: PF3D7_0300900 (stevor)
- rifin: PF3D7_0805200 (IMC-associated apicomplexan protein, putative gamete release protein, putative)
- stevor: PF3D7_0101800 (stevor PIR protein); PF3D7_0115400 (stevor PIR protein); PF3D7_0200400 (stevor PIR protein); PF3D7_0201300 (stevor PIR protein); PF3D7_0631900 (stevor PIR protein); PF3D7_0700400 (stevor PIR protein); PF3D7_0832600 (stevor PIR protein); PF3D7_0832900 (stevor PIR protein); PF3D7_0900900 (stevor PIR protein); PF3D7_1149900 (stevor PIR protein); PF3D7_1254600 (stevor PIR protein); PF3D7_1372800 (stevor PIR protein); PF3D7_1400700 (stevor PIR protein); PF3D7_1479900 (stevor PIR protein)
- stevor: PF3D7_0102100 (stevor, pseudogene); PF3D7_0114600 (stevor, pseudogene); PF3D7_0200900 (stevor, pseudogene); PF3D7_0401500 (stevor, pseudogene); PF3D7_0500600 (stevor, pseudogene); PF3D7_0700700 (stevor, pseudogene); PF3D7_1000800 (stevor, pseudogene); PF3D7_1100700 (stevor, pseudogene); PF3D7_1372500 (stevor, pseudogene)
- stevor: PF3D7_0221400 (PIR protein stevor); PF3D7_0222800 (PIR protein stevor); PF3D7_0300400 (PIR protein stevor); PF3D7_0324600 (PIR protein stevor); PF3D7_0400800 (PIR protein stevor); PF3D7_0402600 (PIR protein stevor); PF3D7_0425500 (PIR protein stevor); PF3D7_0617600 (PIR protein stevor); PF3D7_0732000 (PIR protein stevor); PF3D7_0832000 (PIR protein stevor); PF3D7_0832400 (PIR protein stevor); PF3D7_0901600 (PIR protein stevor); PF3D7_1040200 (PIR protein stevor); PF3D7_1254100 (PIR protein stevor); PF3D7_1254300 (PIR protein stevor); PF3D7_1300900 (PIR protein stevor); PF3D7_1479500 (PIR protein stevor)
- TRZ: PF3D7_1209300 (telomere repeat-binding zinc finger protein, putative)
- var: PF3D7_0115700 (erythrocyte membrane protein 1, PfEMP1); PF3D7_0200100 (erythrocyte membrane protein 1, PfEMP1); PF3D7_0223500 (erythrocyte membrane protein 1, PfEMP1); PF3D7_0300100 (erythrocyte membrane protein 1, PfEMP1); PF3D7_0324900 (erythrocyte membrane protein 1, PfEMP1); PF3D7_0400100 (erythrocyte membrane protein 1, PfEMP1); PF3D7_0400400 (erythrocyte membrane protein 1, PfEMP1); PF3D7_0412400 (erythrocyte membrane protein 1, PfEMP1); PF3D7_0412700 (erythrocyte membrane protein 1, PfEMP1); PF3D7_0412900 (erythrocyte membrane protein 1, PfEMP1); PF3D7_0413100 (erythrocyte membrane protein 1, PfEMP1); PF3D7_0420700 (erythrocyte membrane protein 1, PfEMP1); PF3D7_0420900 (erythrocyte membrane protein 1, PfEMP1); PF3D7_0421100 (erythrocyte membrane protein 1, PfEMP1); PF3D7_0421300 (erythrocyte membrane protein 1, PfEMP1); PF3D7_0426000 (erythrocyte membrane protein 1, PfEMP1); PF3D7_0500100 (erythrocyte membrane protein 1, PfEMP1); PF3D7_0600200 (erythrocyte membrane protein 1, PfEMP1); PF3D7_0600400 (erythrocyte membrane protein 1, PfEMP1); PF3D7_0632500 (erythrocyte membrane protein 1, PfEMP1); PF3D7_0632800 (erythrocyte membrane protein 1, PfEMP1); PF3D7_0700100 (erythrocyte membrane protein 1, PfEMP1); PF3D7_0711700 (erythrocyte membrane protein 1, PfEMP1); PF3D7_0712000 (erythrocyte membrane protein 1, PfEMP1); PF3D7_0712300 (erythrocyte membrane protein 1, PfEMP1); PF3D7_0712400 (erythrocyte membrane protein 1, PfEMP1); PF3D7_0712600 (erythrocyte membrane protein 1, PfEMP1); PF3D7_0712800 (erythrocyte membrane protein 1, PfEMP1); PF3D7_0712900 (erythrocyte membrane protein 1, PfEMP1); PF3D7_0733000 (erythrocyte membrane protein 1, PfEMP1); PF3D7_0800100 (erythrocyte membrane protein 1, PfEMP1); PF3D7_0800200 (erythrocyte membrane protein 1, PfEMP1); PF3D7_0800300 (erythrocyte membrane protein 1, PfEMP1); PF3D7_0808600 (erythrocyte membrane protein 1, PfEMP1); PF3D7_0808700 (erythrocyte membrane protein 1, PfEMP1); PF3D7_0809100 (erythrocyte membrane protein 1, PfEMP1); PF3D7_0833500 (erythrocyte membrane protein 1, PfEMP1); PF3D7_0900100 (erythrocyte membrane protein 1, PfEMP1); PF3D7_0937600 (erythrocyte membrane protein 1, PfEMP1); PF3D7_0937800 (erythrocyte membrane protein 1, PfEMP1); PF3D7_1000100 (erythrocyte membrane protein 1, PfEMP1); PF3D7_1041300 (erythrocyte membrane protein 1, PfEMP1); PF3D7_1100100 (erythrocyte membrane protein 1, PfEMP1); PF3D7_1100200 (erythrocyte membrane protein 1, PfEMP1); PF3D7_1150400 (erythrocyte membrane protein 1, PfEMP1); PF3D7_1200100 (erythrocyte membrane protein 1, PfEMP1); PF3D7_1200400 (erythrocyte membrane protein 1, PfEMP1); PF3D7_1200600 (erythrocyte membrane protein 1, PfEMP1); PF3D7_1219300 (erythrocyte membrane protein 1, PfEMP1); PF3D7_1240400 (erythrocyte membrane protein 1, PfEMP1); PF3D7_1240600 (erythrocyte membrane protein 1, PfEMP1); PF3D7_1255200 (erythrocyte membrane protein 1, PfEMP1); PF3D7_1300100 (erythrocyte membrane protein 1, PfEMP1); PF3D7_1300300 (erythrocyte membrane protein 1, PfEMP1); PF3D7_1373500 (erythrocyte membrane protein 1, PfEMP1)
- var: PF3D7_0533100 (erythrocyte membrane protein 1 PfEMP1 VAR-UPSA2)
- PfEMP1: PfEMP1
